Organism: Streptococcus pyogenes serotype M28 (strain MGAS6180)

Member: S-adenosylmethionine:tRNA ribosyltransferase-isomerase, gene queA (M28_Spy1134), UniProt Q48SR6, EC 2.4.99.17
  7-aminomethyl-7-carbaguanosine(34) in tRNA + S-adenosyl-L-methionine = epoxyqueuosine(34) in tRNA + adenine + L-methionine + 2 H(+) [RHEA:32155]
  Location: Cytoplasm
  Evidence for the pathway: by sequence model
Member: Queuine tRNA-ribosyltransferase, gene tgt (M28_Spy0173), UniProt Q48VG9, EC 2.4.2.29
  7-aminomethyl-7-carbaguanine + guanosine(34) in tRNA = 7-aminomethyl-7-carbaguanosine(34) in tRNA + guanine [RHEA:24104]
  Cofactors: Zn(2+)
  Function: Catalyzes the base-exchange of a guanine (G) residue with the queuine precursor 7-aminomethyl-7-deazaguanine (PreQ1) at position 34 (anticodon wobble position) in tRNAs with GU(N) anticodons (tRNA-Asp, -Asn, -His and -Tyr). Catalysis occurs through a double-displacement mechanism. The nucleophile active site attacks the C1' of nucleotide 34 to detach the guanine base from the RNA, forming a covalent enzyme-RNA intermediate. The proton acceptor active site deprotonates the incoming PreQ1, allowing a nucleophilic attack on the C1' of the ribose to form the product. After dissociation, two additional enzymatic reactions on the tRNA convert PreQ1 to queuine (Q), resulting in the hypermodified nucleoside queuosine (7-(((4,5-cis-dihydroxy-2-cyclopenten-1-yl)amino)methyl)-7-deazaguanosine).
  Evidence for the pathway: by sequence model

Pathway: tRNA-queuosine biosynthesis (trna modification) in Streptococcus pyogenes serotype M28 (strain MGAS6180).
